Predicted Tail anchored proteins

Organism: Plasmodium falciparum 3D7
Source: Malaria Parasite Metabolic Pathways (MPMP)

Proteins in the map:
- PF3D7_0217300: AP2S
- PF3D7_1140000: carbonic anhydrase
- PF3D7_0306000: cytochrome b-c1 complex subunit 8, putative
- PF3D7_1422000: COX14 cytochrome c oxidase assembly protein cox14, putative
- PF3D7_1462700: cytochrome c1, heme protein, mitochondrial, putative, CYTC1
- PF3D7_1412600: deoxyhypusine synthase
- PF3D7_0627300: E3 ubiquitin-protein ligase RNF5, putative
- PF3D7_0410000: erythrocyte vesicle protein 1
- PF3D7_0806300
- PF3D7_1455600: ferlin, putative
- PF3D7_1116400: guanine nucleotide-exchange factor SEC12
- PF3D7_1227800: elongator complex protein 3, putative
- PF3D7_1028900
- PF3D7_0206900: merozoite surface protein 5
- PF3D7_0316000
- PF3D7_1325600: mitochondrial fission 1 protein, putative
- PF3D7_1111800: peptidyl-prolyl cis-trans isomerase, putative
- PF3D7_1032400: phosphatidylinositol N-acetylglucosaminyltransferase subunit A, putative
- PF3D7_0901900: probable protein, unknown function
- PF3D7_0821800: protein transport protein SEC61 subunit beta
- PF3D7_0710800
- PF3D7_0100200
- PF3D7_0100400
- PF3D7_0100800
- PF3D7_0101600: PIR protein rifin
- PF3D7_0115200: rifin PIR protein
- PF3D7_0115600
- PF3D7_0200500: rifin PIR protein
- PF3D7_0200700
- PF3D7_0222600
- PF3D7_0223400: rifin PIR protein
- PF3D7_0300200
- PF3D7_0400300
- PF3D7_0400500
- PF3D7_0400700: PIR protein rifin
- PF3D7_0400900: rifin
- PF3D7_0401200: rifin
- PF3D7_0401300: rifin
- PF3D7_0425700: rifin PIR protein
- PF3D7_0425900: PIR protein rifin
- PF3D7_0500400: rifin
- PF3D7_0600300
- PF3D7_0600700: rifin PIR protein
- PF3D7_0632100: rifin
- PF3D7_0632400: rifin
- PF3D7_0632700: rifin
- PF3D7_0701100: rifin
- PF3D7_0732900: PIR protein rifin
- PF3D7_0800400: rifin PIR protein
- PF3D7_0832800
- PF3D7_0833000: PIR protein rifin
- PF3D7_0900200: rifin PIR protein
- PF3D7_0900400: rifin PIR protein
- PF3D7_0900600: rifin
- PF3D7_0901100: rifin
- PF3D7_0901300: rifin PIR protein
- PF3D7_0937500: rifin PIR protein
- PF3D7_0937700: rifin PIR protein
- PF3D7_1000200: PIR protein rifin
- PF3D7_1000400: rifin PIR protein
- PF3D7_1040500: rifin
- PF3D7_1040700: PIR protein rifin
- PF3D7_1041200: rifin PIR protein
- PF3D7_1100300: rifin
- PF3D7_1101100: PIR protein rifin
- PF3D7_1150300: rifin
- PF3D7_1200200: PIR protein rifin
- PF3D7_1254200: rifin
- PF3D7_1254700: rifin
- PF3D7_1254800: rifin
- PF3D7_1255100: rifin
- PF3D7_1300200: rifin PIR protein
- PF3D7_1300400: PIR protein rifin
- PF3D7_1300500
- PF3D7_1372600: PIR protein rifin
- PF3D7_1373000: PIR protein rifin
- PF3D7_1373100: PIR protein rifin
- PF3D7_1373400: PIR protein rifin
- PF3D7_1400600: rifin PIR protein
- PF3D7_1479700: rifin PIR protein
- PF3D7_1200500: rifin
- PF3D7_1480000: rifin PIR protein
- PF3D7_0421500
- PF3D7_1150100
- PF3D7_1301000
- PF3D7_1123300: RING zinc finger protein, putative
- PF3D7_0936000
- PF3D7_1111300
- PF3D7_0826600: SNARE protein, putative
- PF3D7_1303200: SNARE protein, putative
- PF3D7_1448600: SNARE protein, putative
- PF3D7_1432000: syntaxin, Qa-SNARE family
- PF3D7_0210700: syntaxin, Qa-SNARE family
- PF3D7_1332000: syntaxin, Qa-SNARE family
- PF3D7_1212400: tetratricopeptide repeat protein
- PF3D7_0618700: trafficking protein particle complex subunit 6A, putative
- PF3D7_1228800: WD repeat-containing protein, putative
- PF3D7_1434400: conserved Plasmodium membrane protein, unknown function
- PF3D7_0103500: conserved Plasmodium protein, unknown function
- PF3D7_0323100
- PF3D7_0407000: conserved Plasmodium protein, unknown function
- PF3D7_0514700: morn repeat protein, putative
- PF3D7_0515200
- PF3D7_0612000: conserved Plasmodium protein, unknown function
- PF3D7_0614600: conserved Plasmodium protein, unknown function
- PF3D7_0622600: cytochrome b-c1 complex subunit 9, putative
- PF3D7_0911800: conserved Plasmodium protein, unknown function
- PF3D7_1003400: conserved Plasmodium protein, unknown function
- PF3D7_1013800: conserved Plasmodium protein, unknown function
- PF3D7_1023700: conserved Plasmodium protein, unknown function
- PF3D7_1103000: conserved Plasmodium protein, unknown function
- PF3D7_1251400
- PF3D7_1326500: conserved Plasmodium protein, unknown function
- PF3D7_1427700: conserved Plasmodium protein, unknown function
- PF3D7_1117400: conserved Plasmodium protein, unknown function
- PF3D7_1127700: conserved Plasmodium protein, unknown function
- PF3D7_1147400: protein farnesyltransferase subunit beta
- PF3D7_1219800: conserved Plasmodium protein, unknown function
- PF3D7_1231700: conserved Plasmodium protein, unknown function
- PF3D7_1252300: conserved Plasmodium protein, unknown function
- PF3D7_1313900: ankyrin-repeat protein, putative
- PF3D7_1341700: conserved Plasmodium protein, unknown function
- PF3D7_1345300: cytochrome c oxidase subunit apicox16, putative, apicox16
- PF3D7_1402200: cytochrome c oxidase subunit apicox19, putative, apicox19
- PF3D7_1413300: conserved Plasmodium protein, unknown function
- PF3D7_1448900: mitochondrial respiratory chain complex ii subunit, putative
- PF3D7_0819500: conserved protein, unknown function
- PF3D7_0903000: conserved protein, unknown function
- PF3D7_1018800: conserved protein, unknown function
- PF3D7_1476000: conserved Plasmodium protein, unknown function

Category: Physiology > Intracellular traffic
